A drug group

Class
- Antibacterial
- DG01710  beta-Lactam antibiotic
- DG01714  Cephalosporin skeleton group
- DG01488  Cephem
- DG01775  Second-generation cephalosporin

The drug group described above: Cefaclor
KEGG drug group DG00560

Members
- D00256  Cefaclor (JP19)  <JP>
- D02352  Cefaclor (USP)  <US>

Comment
- ATC code: J01DC04
